Positive Feedback Loop Between TGFB and Androgen Receptor Supports Triple-negative Breast Cancer Anoikis Resistance
A Positive Feedback Loop Between TGFβ and Androgen Receptor Supports Triple-negative Breast Cancer Anoikis Resistance. Emmanuel Rosas, et al. Endocrinology. 2021 Feb;162(2):bqaa226. PMC7806239, F7

Proposed model of a positive feedback loop whereby TGFβ signaling increases AR expression, and AR increases core TGFβ pathway components.

Possible Homo sapiens genes, matched automatically to the figure's text: SMAD3, SMAD2, SMAD4, AR
